Ortholog: UBX domain-containing protein 2A
KEGG ortholog K24349
Symbol: UBXN2A

Pathways:
  Protein processing in endoplasmic reticulum (map04141)

Genes in model organisms:
  Homo sapiens (human): UBXN2A
  Mus musculus (house mouse): Ubxn2a
  Rattus norvegicus (rat): Ubxn2a
  Danio rerio (zebrafish): ubxn2a

References:
  Wang CW and Lee SC. The ubiquitin-like (UBX)-domain-containing protein Ubx2/Ubxd8 regulates lipid droplet homeostasis. J Cell Sci 125:2930-9 (2012) PMID:22454508
